# RAB7A mutation
KEGG variant 7879v1, Homo sapiens
Type: Loss of function
Gene: RAB7A  ras-related protein Rab-7a

Variations
* mutations; OmimVar: 602298

Networks
* Autophagy (nt06532)
* Mitophagy (nt06536)
* Lysosome biogenesis (nt06550)

Diseases
* Charcot-Marie-Tooth disease (H00264)

References
* Markworth R et al. Held Up in Traffic-Defects in the Trafficking Machinery in Charcot-Marie-Tooth Disease. Front Mol Neurosci 14:695294 (2021) doi:10.3389/fnmol.2021.695294
